Relations of Homo sapiens MIR1271 in Comparative Toxicogenomics Database, through Pathway Commons
This database curates links between chemicals and genes. Its gene-to-gene pairs are inferred by rule, often only because both genes are linked to the same chemical, so the cited papers may not show a direct effect.

MIR1271 has its expression controlled by CYP2A13 [PMID 26084420].
MIR1271 is affected by (-)-citrinin [PMID 30428381]; aflatoxin B1 [PMID 26084420]; decabromodiphenyl ether [PMID 34166751]; hydrogen peroxide [PMID 26339600]; ochratoxin A [PMID 30428381].